LINC00939 (Homo sapiens): relations recorded in Comparative Toxicogenomics Database

LINC00939 is affected by N,N-diethyl-m-toluamide [PMID 28991164]; fipronil [PMID 28991164]; perfluorooctane-1-sulfonic acid [PMID 27153767].